Curated chemical-gene interactions, Comparative Toxicogenomics Database
Organism: Mus musculus

The compound results in decreased activity of protein:
- Comt (PMID 20726980)

Compound: nitecapone (MeSH C057364)
